Regulon: Lp_3221 regulon
Organism: Lactobacillus plantarum WCFS1
Source: RegPrecise 3
Regulator type: Transcription factor
Regulation mode: repressor
Size: 3 genes in 2 operons
Method: comparative genomics reconstruction; positions are relative to the first gene's start codon
Biological process: Sugar utilization
Regulator family: LacI
Regulator locus tag: lp_3221
Regulog: Lp_3221 - Lactobacillaceae

Regulated operons:
- agl4-scrT. Site: AAGTGGAATCGATTCCAAAT at -35 (score 6.4). Genes: agl4 (lp_3220): Oligo-1,6-glucosidase; scrT (lp_3219): PTS system, sucrose-specific IIABC component (EC 2.7.1.69).
- lp_3221. Site: TTATGGAAACGATTCCAAAC at -36 (score 6.2). Genes: lp_3221: Predicted sugar utilization transcriptional regulator, LacI family.
